RHEA:38747: N-(9Z-octadecenoyl) ethanolamine + 1,2-di-(9Z-octadecenoyl)-sn-glycero-3-phosphocholine = 2-[(9Z)-octadecenoylamino]ethyl (9Z)-octadecenoate + (9Z-octadecenoyl)-sn-glycero-3-phosphocholine

Left side:
- N-(9Z-octadecenoyl) ethanolamine [oleoyl ethanolamide]: CHEBI:71466; formula C20H39NO2, charge 0; SMILES CCCCCCCC/C=C\CCCCCCCC(=O)NCCO
- 1,2-di-(9Z-octadecenoyl)-sn-glycero-3-phosphocholine [1,2-dioleoyl-sn-glycero-3-phosphocholine]: CHEBI:74669; formula C44H84NO8P, charge 0; SMILES CCCCCCCC/C=C\CCCCCCCC(=O)OC[C@H](COP(=O)([O-])OCC[N+](C)(C)C)OC(=O)CCCCCCC/C=C\CCCCCCCC
Right side:
- 2-[(9Z)-octadecenoylamino]ethyl (9Z)-octadecenoate [N,O-dioleoylethanolamine]: CHEBI:76068; formula C38H71NO3, charge 0; SMILES CCCCCCCC/C=C\CCCCCCCC(=O)NCCOC(=O)CCCCCCC/C=C\CCCCCCCC
- (9Z-octadecenoyl)-sn-glycero-3-phosphocholine [oleoyl-sn-glycero-3-phosphocholine]: CHEBI:76083; formula C26H52NO7P, charge 0; SMILES *OC[C@H](COP(=O)([O-])OCC[N+](C)(C)C)O*
Reaction SMILES (left to right): CCCCCCCC/C=C\CCCCCCCC(=O)NCCO.CCCCCCCC/C=C\CCCCCCCC(=O)OC[C@H](COP(=O)([O-])OCC[N+](C)(C)C)OC(=O)CCCCCCC/C=C\CCCCCCCC>>CCCCCCCC/C=C\CCCCCCCC(=O)NCCOC(=O)CCCCCCC/C=C\CCCCCCCC.*OC[C@]([H])(COP(=O)([O-])OCC[N+](C)(C)C)O*
Status: approved, chemically balanced.
Specific form of: an N-acylethanolamine + a 1,2-diacyl-sn-glycero-3-phosphocholine = 2-(acylamino)ethyl fatty acid + a monoacyl-sn-glycero-3-phosphocholine (RHEA:44496)

Enzymes curated in Swiss-Prot (5 proteins, 5 organisms):
- Mus musculus (Mouse): Pla2g15, Lysosomal phospholipase A and acyltransferase (Q8VEB4; physiological direction left-to-right; experimental; PMID:17626977)
- Bos taurus (Bovine): PLA2G15, Lysosomal phospholipase A and acyltransferase (Q8WMP9; physiological direction left-to-right; by similarity)
- Canis lupus familiaris (Dog) (Canis familiaris): PLA2G15, Lysosomal phospholipase A and acyltransferase (Q6XPZ3; physiological direction left-to-right; by similarity)
- Homo sapiens (Human): PLA2G15, Lysosomal phospholipase A and acyltransferase (Q8NCC3; physiological direction left-to-right; by similarity)
- Rattus norvegicus (Rat): Pla2g15, Lysosomal phospholipase A and acyltransferase (Q675A5; physiological direction left-to-right; by similarity)

Literature: PMID:17626977
